RHEA:46532: linoleoyl-lipid Delta(12) conjugase (11E,13Z-forming)

Enzyme classification: EC 1.14.19.16, linoleoyl-lipid Delta(12) conjugase (11E,13Z-forming)
Equation: a (9Z,12Z)-octadecadienoyl-containing glycerolipid + 2 Fe(II)-[cytochrome b5] + O2 + 2 H(+) = a (9Z,11E,13Z)-octadeca-9,11,13-trienoyl-containing glycerolipid + 2 Fe(III)-[cytochrome b5] + 2 H2O
Left side:
- a (9Z,12Z)-octadecadienoyl-containing glycerolipid [linoleoyl-containing glycerolipid]: CHEBI:88351; formula C18H31OR, charge 0; SMILES *C(=O)CCCCCCC/C=C\C/C=C\CCCCC
- O2 [dioxygen]: CHEBI:15379; formula O2, charge 0; SMILES O=O
- 2 x Fe(II)-[cytochrome b5]: GENERIC:10438; reactive part Fe(2+) (CHEBI:29033)
- 2 x H(+) [hydron]: CHEBI:15378; formula H, charge 1; SMILES [H+]
Right side:
- a (9Z,11E,13Z)-octadeca-9,11,13-trienoyl-containing glycerolipid [(9Z,11E,13Z)-octadeca-9,11,13-trienoyl-containing glycerolipid]: CHEBI:88259; formula C18H29OR, charge 0; SMILES *C(=O)CCCCCCC/C=C\C=C\C=C/CCCC
- 2 x Fe(III)-[cytochrome b5]: GENERIC:10439; reactive part Fe(3+) (CHEBI:29034)
- 2 x H2O [water]: CHEBI:15377; formula H2O, charge 0; SMILES O
Reaction SMILES (left to right): *C(=O)CCCCCCC/C=C\C/C=C\CCCCC.[Fe+2].[Fe+2].O=O.[H+].[H+]>>*C(=O)CCCCCCC/C=C\C=C\C=C/CCCC.[Fe+3].[Fe+3].[H]O[H].[H]O[H]
Status: approved, chemically balanced.
Cross-references: MetaCyc RXN-8412

Enzymes curated in Swiss-Prot (2 proteins, 2 organisms):
- Punica granatum (Pomegranate): FADX, Bifunctional fatty acid conjugase/Delta(12)-oleate desaturase (Q84UB8; experimental; PMID:12354116)
- Trichosanthes kirilowii (Chinese snake gourd) (Chinese cucumber): FAC, Bifunctional fatty acid conjugase/Delta(12)-oleate desaturase (Q84UC0; experimental; PMID:12464604)

Literature: PMID:12464604, PMID:12354116
